Organism: Yersinia enterocolitica serotype O:8 / biotype 1B (strain NCTC 13174 / 8081)

Sub-pathway: L-methionine from L-homocysteine (MetE route)
Step 1 of 1: 5-methyltetrahydropteroyltriglutamate--homocysteine methyltransferase, gene metE (YE0249), UniProt A1JIE5, EC 2.1.1.14
  5-methyltetrahydropteroyltri-L-glutamate + L-homocysteine = tetrahydropteroyltri-L-glutamate + L-methionine [RHEA:21196]
  Cofactors: Zn(2+)
  Evidence for the pathway: by sequence model

Sub-pathway: O-succinyl-L-homoserine from L-homoserine
Step 1 of 1: Homoserine O-succinyltransferase, gene metAS (YE3882), UniProt A1JRX9, EC 2.3.1.46
  L-homoserine + succinyl-CoA = O-succinyl-L-homoserine + CoA [RHEA:22008]
  Location: Cytoplasm
  Function: Transfers a succinyl group from succinyl-CoA to L-homoserine, forming succinyl-L-homoserine.
  Evidence for the pathway: by sequence model

Pathway: L-methionine biosynthesis via de novo pathway (amino-acid biosynthesis) in Yersinia enterocolitica serotype O:8 / biotype 1B (strain NCTC 13174 / 8081).
